Pathway figure: Finding branched pathways in metabolic network via atom group tracking
Paper: Finding branched pathways in metabolic network via atom group tracking. Yiran Huang, et al. PLoS Comput Biol. 2021 Feb;17(2):e1008676. PMC7880430, Fig 4
Candidate Homo sapiens genes, from OCR of the figure and alias matching: USE1, C9

Caption: a) The known branched pathway from d-Glucose 1-phosphate to 2-Phospho-D-glycerate in KEGG. er1 and er2 are two sub-branched pathways in this known pathway. b) The found pathway of BPAT-M. c) The found pathway of BPAT-S. d) The found pathway of Retrace. e) The found pathway of BPFinder. fr1 and fr2 are two sub-branched pathways in the found pathway of BPFinder. The compounds circled with dashed ellipses are the branched compounds in the pathways. In the found pathways, the reactions that appear with the same substrates and products in the known pathway are drawn in green. In the sub-branched pathways er1 and fr1, the conserved atom groups from d-Glucose 1-phosphate in the branched compounds are drawn in blue and orange in the dashed rectangles respectively. In the sub-branched pathways er2 and fr2, the conserved atom groups from d-Glucose 1-phosphate in the branched compounds are drawn in red in the dashed rectangles.
